NAD+ + (S)-Lactic acid = NADH + Pyruvic acid ( Glycolysis and Gluconeogenesis )

Organism: Homo sapiens
Source: INOH (Pathway Commons 12) MI0035760

Steps:

(1) Oxidation/reduction
Inputs: NADH + Pyruvic acid
Outputs: NAD+ + (S)-Lactic acid
Reversible.
Compartment: cell
Catalysed by: LDHA | LDHB | LDHC | LDHAL6B

Members (4): LDHA, LDHAL6B, LDHB, LDHC